Ortholog: prefoldin beta subunit
KEGG ortholog K04798
Symbol: pfdB, PFDN6

[Functional classification]
KEGG Orthology (KO) > Brite Hierarchies > Protein families: genetic information processing > Chaperones and folding catalysts
Chaperones and folding catalysts > Heat shock proteins > GimC

[Genes in model organisms]
Homo sapiens (human): PFDN6
Mus musculus (house mouse): Pfdn6
Drosophila melanogaster (fruit fly): Pfdn6
Caenorhabditis elegans (nematode): pfd-6
Saccharomyces cerevisiae (budding yeast): YKE2
Arabidopsis thaliana (thale cress): PFD6
Rattus norvegicus (rat): Pfdn6
Danio rerio (zebrafish): pfdn6
Schizosaccharomyces pombe (fission yeast): pfd6
Oryza sativa japonica (Japanese rice): 4328867

[Cross-references]
COG: COG1382

[References]
Vainberg IE et al. Prefoldin, a chaperone that delivers unfolded proteins to cytosolic chaperonin. Cell 93:863-73 (1998) PMID:9630229
